# Isophthalate
KEGG compound C22203
Also called: Isophthalic acid

Properties:
- Formula: C8H6O4
- Exact mass: 166.0266
- Mol weight: 166.13

Reactions:
- ATP + Isophthalate + CoA <=> AMP + Diphosphate + Isophthalyl-CoA (R12485, EC 6.2.1.58)

Cross-references:
- CAS: 121-91-5
- PubChem: 405226394
- PDB-CCD: 8G0[PDBj]
